2-chloro-4-phenylphenol
organism not stated, Comparative Toxicogenomics Database, MeSH C012257

Interactions in context:
- 2-chloro-4-phenylphenol binds to and results in increased activity of ESR1 protein (PMID 21843587)
- 2-chloro-4-phenylphenol binds to and results in increased activity of ESR2 protein (PMID 21843587)
